Regulon: NreC regulon
Species: Staphylococcus aureus subsp. aureus N315
Database: RegPrecise 3
Biological process: Nitrate and nitrite respiration
Effector: NreB, sensor histidine kinase (Nitrate, Nitrite)
Regulator family: OmpR
Regulator locus tag: SA2179
Regulog: NreC - Staphylococcaceae
Regulator type: Transcription factor
Regulation mode: activator
Size: 12 genes in 3 operons
Method: comparative genomics reconstruction; positions are relative to the first gene's start codon

Regulated operons:
- nirR-nasD-nasE-nasF. Site: ATCAGGGAATTCCCTGAT at -93 (score 5.8). Genes: nirR (SA2189): conserved protein, iron chelatase like; nasD (SA2188): assimilatory nitrite reductase, large subunit; nasE (SA2187): assimilatory nitrite reductase, small subunit; nasF (SA2186): uroporphyrin-III C-methyl transferase.
- narK. Site: ATAAGGGAAAATCCTTAT at -184 (score 5.6). Genes: narK (SA2176): nitrate-nitrite antiporter.
- narG-narH-narJ-narI-nreA-nreB-nreC. Site: ATTAGGTGATTCCCTAAT at -134 (score 5.9). Genes: narG (SA2185): respiratory nitrate reductase alpha chain; narH (SA2184): respiratory nitrate reductase beta chain; narJ (SA2183): respiratory nitrate reductase molybdenum cofactor assembly chaperone; narI (SA2182): respiratory nitrate reductase gamma chain; nreA (SA2181): nitrate reduction control protein, certain function is unclear; nreB (SA2180): nitrate respiration regulation two-component system, sensor histidine kinase; nreC (SA2179): nitrate respiration regulation two-component system, response regulator.
